Automatic matches of the figure's words to Homo sapiens gene names (unchecked): CYP2E1, TAP1, SMAD3, SP1, MMP1

Caption: Molecular mechanisms of alcoholic fibrosis. Acetaldehyde causes increased synthesis of collagen and extracellular matrix (ECM) components through the activation of the transforming growth factor (TGF)-β/SMAD3 signaling pathway. The microsomal metabolism of ethanol leads to protein adduct formation that upregulates collagen synthesis. MDA: Malondialdehyde; OPN: Osteopontin; LPS: Lipopolysaccharide; TNF-α: Tumor necrosis factor-α; MMP: Metalloproteinase; HNE: Hydroxynonenal; AP-1: Activator protein-1; SP-1: Specificity protein-1.
Paper: Pathogenesis of alcoholic liver disease: Role of oxidative metabolism. Elisabetta Ceni, et al. World J Gastroenterol. 2014 Dec 21;20(47):17756-17772. PMC4273126, F3
Pathway figure: Molecular mechanisms of alcoholic fibrosis
